MNXR112612: R09175

Reaction: 1,8-Dihydroxypyrene = 1-Hydroxypyrene-7,8-oxide
Mass and charge balanced.

The same reaction in each source database:
- KEGG R09175: 1-Hydroxypyrene-7,8-oxide <=> 1,8-Dihydroxypyrene
- ModelSEED rxn16037 (R09175): 1-Hydroxypyrene-7,8-oxide = 1,8-Dihydroxypyrene
